nppa (ZFIN:ZDB-GENE-030131-95)
GO-CAM causal activity model. Organism: Danio rerio.

Annotated activities:
- nppa acts causally upstream of or within atrioventricular canal development [genetic interaction: PMID 29752386]
- nppa acts causally upstream of or within cardiac muscle cell proliferation [mutant phenotype: PMID 24353062]
- nppa acts causally upstream of or within cardiac jelly development [genetic interaction: PMID 29752386]